FBXW5: pathway-derived functional interactions
Reactome functional interaction network. Organism: Homo sapiens.

FBXW5 acts on [catalysis, same complex, shared input] UBE2A.
FBXW5 acts on and is acted on by [catalysis, same complex, shared input] CCDC22, COMMD1, CUL1, DCUN1D3, RBX1, RPS27A, SKP1, UBA52, UBB, UBC.
FBXW5 acts on and is acted on by [catalysis, shared input] BTRC, CCNF, DTX3L, FBXL12, FBXL13, FBXL14, FBXL15, FBXL16, FBXL18, FBXL19, FBXL20, FBXL21P, FBXL22, FBXL3, FBXL4, FBXL5, FBXL7, FBXL8, FBXO10, FBXO11, FBXO15, FBXO17, FBXO2, FBXO21, FBXO22, FBXO27, FBXO30, FBXO31, FBXO32, FBXO4, FBXO40, FBXO41, FBXO44, FBXO6, FBXO7, FBXO9, FBXW10, FBXW11, FBXW12, FBXW2, FBXW4, FBXW7, FBXW8, FBXW9, HECTD2, HERC5, HERC6, HUWE1, LMO7, LONRF1, MIB2, MYLIP, NEDD4L, RBBP6, RBCK1, RLIM, RNF114, RNF115, RNF144B, RNF19A, RNF19B, RNF213, RNF217, SIAH1, SIAH2, SKP2, SMURF2, SPSB1, TRIM21, TRIM36, TRIM69, TRIP12, UBR2, UNKL, WSB1, ZNRF1, ZNRF2.
FBXW5 is acted on by [catalysis, inhibition, same complex, shared input] DCUN1D1, NEDD8, UBE2M.
FBXW5 is acted on by [catalysis] COPS2, COPS3, COPS4, COPS5, COPS6, COPS7A, COPS7B, COPS8, GPS1.
FBXW5 is functionally linked, without direction, to [same complex, shared input] CAND1.